Regulon: Cobalamin regulon
Species: Roseobacter sp. MED193
Database: RegPrecise 3
Biological process: Cobalamin biosynthesis
Effector: Adenosylcobalamin
Regulator family: RF00174
Regulog: Cobalamin - Rhodobacterales
Regulator type: RNA regulatory element
Size: 14 genes in 4 operons
Method: comparative genomics reconstruction; positions are relative to the first gene's start codon

Regulated operons:
Operon cbtC-cobF
  Element: AGAGCAGTGACCTAT... at -280 (score 126.3)
  cbtC (MED193_19549): Predicted cobalt transporter CbtC
  cobF (MED193_19544): Precorrin-6A synthase (EC 2.1.1.152)
Operon cfrX-cobW-cobN-MED193_19599-cbiC-cbiL-cbiH
  Element: GCGCAAGGGGGTTTT... at -216 (score 93.5)
  cfrX (MED193_19614): Predicted metal-binding protein
  cobW (MED193_19609): CobW GTPase involved in cobalt insertion for B12 biosynthesis
  cobN (MED193_19604): CobN component of cobalt chelatase involved in B12 biosynthesis
  MED193_19599: Cobalamin biosynthesis protein CobG
  cbiC (MED193_19594): Cobalt-precorrin-8x methylmutase (EC 5.4.1.2)
  cbiL (MED193_19589): Cobalt-precorrin-2 C20-methyltransferase (EC 2.1.1.130)
  cbiH (MED193_19584): Cobalt-precorrin-3b C17-methyltransferase
Operon btuF-btuC-btuD-petE
  Element: TCTAAACGGCAAGAG... at -303 (score 112)
  btuF (MED193_18509): ABC transporter (iron.B12.siderophore.hemin) , periplasmic substrate-binding component
  btuC (MED193_18514): ABC transporter (iron.B12.siderophore.hemin) , permease component
  btuD (MED193_18519): ABC transporter (iron.B12.siderophore.hemin) , ATP-binding component
  petE (MED193_18524): Pseudoazurin precursor
Operon RSP_0787
  Element: ATAGCCGTGTAACGG... at -441 (score 123.2)
  RSP_0787 (MED193_11852): hypothetical protein
